2,2,2,-trichloro-1-(3,4-dichlorophenyl)-ethylacetate
Mus musculus, Comparative Toxicogenomics Database, MeSH C530171

2,2,2,-trichloro-1-(3,4-dichlorophenyl)-ethylacetate results in increased activity of protein:
- Casp3, Casp9 (PMID 19166338)

2,2,2,-trichloro-1-(3,4-dichlorophenyl)-ethylacetate results in increased expression of protein:
- Cycs, Trp53 (PMID 19166338)

2,2,2,-trichloro-1-(3,4-dichlorophenyl)-ethylacetate results in increased expression of mRNA:
- Trp53 (PMID 18937538)
